Pathway figure: Retinoic acid (RA) synthesis pathway in the gut
Paper: Leukocyte Homing, Fate, and Function Are Controlled by Retinoic Acid. Yanxia Guo, et al. Physiol Rev. 2015 Jan;95(1):125-148. PMC4281589, F1
Automatic matches of the figure's words to Homo sapiens gene names (unchecked): TLR2, TLR5, CD80

Caption: Retinoic acid (RA) synthesis pathway in the gut. CD103+ DCs are major RA producers in LP, Peyer's patch, and MLN. Epithelial cells in the small intesine produce RA spontaneously. Intestinal epithelial cell-derived RA enhances CD11bc−F4/80+ macrophages to produce GM-CSF, which in combination with RA promotes CD103+ DCs in LP to produce more RA in SI-LP. Wnt/β-catenin signaling is required for RA production in LP CD103+ DCs. TLR2/5 ligands derived from dietary digestion products enhance RA synthesis in CD103+ DCs. In contrast, PGE2 inhibits RA production. 4-1BB l is required for MLN-DCs to produce RA. In addition, in MLN, stromal cells also produce RA, which in turn drives RA production by CD103+ DCs.
